Enzyme: ERBB4 (erb-b2 receptor tyrosine kinase 4)
Organism: Homo sapiens
Source: iPTMnet

Substrates (phosphorylation sites) (1):
- ERBB4 (erb-b2 receptor tyrosine kinase 4): Y1056 (neXtProt); Y1035 (UniProt); Y1056 (UniProt); Y1150 (UniProt); Y1162 (UniProt); Y1188 (UniProt); Y1202 (UniProt); Y1242 (UniProt); Y1258 (UniProt); Y1284 (UniProt); Y875 (UniProt); PMID 16934755, 18721752, 17120616
